Caption: Construction of immunocyte regulatory and KEGG. pathway networks with respect to the LIHC immunological microenvironment (A, B) Immunocyte infiltration regulatory network analysis of TCGA-LIHC data in response to overall and recurrence-free survival. The dot size represents the log rank test p-value. (C) After filtering the genes in primarily enriched pathway terms, the hub gene PPI network was generated. The size of the font represents the node degree, and the color of the dots represents the closeness-centrality. (D) The network of KEGG pathways was identified using the MetaScape database. The sizes of the dots represent the enrichment score.
Paper: CXCL12 and IL7R as Novel Therapeutic Targets for Liver Hepatocellular Carcinoma Are Correlated With Somatic Mutations and the Tumor Immunological Microenvironment. Ke He, et al. Front Oncol. 2020;10:574853. PMC7746863, F3
Pathway figure: Construction of immunocyte regulatory and KEGG
